Caption: Reactions (highlighted in blue) represent, as we show here, the ancestral route to glycine and serine. In organisms that use the Wood-Ljungdahl pathway as the exclusive route to carbon-fixation, the direct reduction of also culminates in the synthesis of acetyl-CoA, a step absent in many other organisms that do employ the preceding parts of the pathway. Reactions constitute the oxidative route to serine and glycine, which are subsequently cleaved to supply metabolism in many late-branching bacteria and eukaryotes. Reaction constitutes the glyoxylate pathways, important in cyanobacteria and photorespiring plants. Abbreviations: MFR, methanofuran; , tetrahydromethanopterin; THF, tetrahydrofolate; MET, methionine; LA, lipoic acid; GLY, glycine; SER, serine; PSR, phosphoserine; PHP, 3-phosphohydroxypyruvate; 3PG, 3-phosphoglycerate; GLX, glyoxylate. For a more detailed figure and caption, as well as names and EC classes of numbered reactions see and Fig. S1 in .
Paper: The Emergence and Early Evolution of Biological Carbon-Fixation. Rogier Braakman, et al. PLoS Comput Biol. 2012 Apr;8(4):e1002455. PMC3334880, F2
Pathway figure: The Emergence and Early Evolution of Biological Carbon-Fixation
